Category: Extravascular Hemolysis
Organism: Homo sapiens
Source: DisGeNet, disease

Members (6):
- ATP7A, G6PD, HMOX1, HP, SLC40A1, SOD1